Text mining of the figure suggests these Homo sapiens genes: FANCB, ELDR, PIKFYVE, ATP8A2, APRT, MFAP1, ACY1

Caption: Two hypothetical biosynthetic pathways for the formation of a C20 []-ladderane fatty acid. Locus in K. stuttgartiensis (and D. psychrophila) identified as potentially responsible for catalysing steps in the pathway have been indicated. (a) the precursor PUFA molecule is synthesised from a C20:0 fatty acid using a desaturase to insert double bonds. The PUFA is then folded into a ladderane using a radical cascade mechanism, analogous to a previously proposed polycyclisation mechanism []. (b) Alternatively, the ladderane moiety could be synthesised via an as yet unknown pathway and brought into FASII via an unusual paralogue of FabF, attached to an acyl chain and released from FASII. The post-processing step is thought to be the same, irrespective of the pathway the ladderanes are synthesised. The last step shows the ester linkage of the ladderane fatty acyl group to L-glycrol 3-phosphate, during the synthesis of ladderane glycerophospholipids.
Paper: A comparative genomics study of genetic products potentially encoding ladderane lipid biosynthesis. Jayne E Rattray, et al. Biol Direct. 2009;4:8-8. PMC2649909, F6
Pathway figure: Two hypothetical biosynthetic pathways for the formation of a C20 -ladderane fatty acid
